L-valine biosynthesis in Shewanella oneidensis (strain ATCC 700550 / JCM 31522 / CIP 106686 / LMG 19005 / NCIMB 14063 / MR-1)

Class: Amino-acid biosynthesis

Sub-pathway: L-valine from pyruvate
Step 2 of 4: Ketol-acid reductoisomerase (NADP(+)), gene ilvC (SO_4349), UniProt Q8E9D5, EC 1.1.1.86
  (2R)-2,3-dihydroxy-3-methylbutanoate + NADP(+) = (2S)-2-acetolactate + NADPH + H(+) [RHEA:22068]
  (2R,3R)-2,3-dihydroxy-3-methylpentanoate + NADP(+) = (S)-2-ethyl-2-hydroxy-3-oxobutanoate + NADPH + H(+) [RHEA:13493]
  Cofactors: Mg(2+)
  Evidence for the pathway: by sequence model
Step 3 of 4: Dihydroxy-acid dehydratase, gene ilvD (SO_4345), UniProt Q8E9D9, EC 4.2.1.9
  (2R)-2,3-dihydroxy-3-methylbutanoate => 3-methyl-2-oxobutanoate + H2O [RHEA:24809]
  (2R,3R)-2,3-dihydroxy-3-methylpentanoate => (S)-3-methyl-2-oxopentanoate + H2O [RHEA:27694]
  Cofactors: [2Fe-2S] cluster, Mg(2+)
  Evidence for the pathway: by sequence model
